Fibroblast Activation and Myocardial Fibrosis: Lessons Learned from FB-Specific Conditional Mouse Models
Mechanisms of Fibroblast Activation and Myocardial Fibrosis: Lessons Learned from FB-Specific Conditional Mouse Models. Prachi Umbarkar, et al. Cells. 2021 Sep;10(9):2412. PMC8471002, F4

Hippo pathway and myocardial fibrosis. When Hippo signaling is on (left), the mammalian STE20-like protein kinase 1 (MST1), MST2, and the Sav family WW domain-containing protein 1 (SAV1) complex activate the large tumour suppressor homologue 1 (LATS1) and LATS2 kinases, which in turn phosphorylate and promote the degradation of the downstream effectors YAP and TAZ. When Hippo signaling is off (right), YAP and TAZ function as transcriptional co-activators and partner with different transcription factors to regulate gene transcription. Active Hippo signaling is essential to maintain fibroblasts in their inactive state (calm). However, Hippo signaling is switched off in activated fibroblasts, leading to YAP/TAZ nuclear localization for the mediation of pro-fibrotic signaling (right). CTGF = Connective tissue growth factor; ECM = Extracellular matrix; FAK = Focal adhesion kinase; Gα and Gq = G protein subunit; ILK = Integrin-linked kinase; LATS 1/2 = Large Tumor Suppressor; MOB1 = Mps One Binder 1; MST 1/2 = Mammalian Ste20-like 1 and 2; PAI-1 = Plasminogen activator inhibitor-1Roa; Smad = Contraction of Sma and Mad (Mothers against decapentaplegic); TAZ = Transcriptional co-activator with PDZ-binding motif; YAP = Yes-associated protein.

Possible Homo sapiens genes, matched automatically to the figure's text: ILK, SAV1, MST1, LATS2, LATS1, RHOA, SMAD2, SMAD3
Possible Mus musculus genes, matched automatically to the figure's text: Ilk, Sav1, Mst1, Lats2, Lats1, Rhoa, Smad2, Smad3
